3,3'-dipropylthiacarbocyanine
Mus musculus, Comparative Toxicogenomics Database, MeSH C091791

Effects on cell and tissue processes:
- 3,3'-dipropylthiacarbocyanine results in increased apoptotic chromosome condensation, in Dopaminergic Neurons, Cell Line (PMID 27510327)
- 3,3'-dipropylthiacarbocyanine results in increased positive regulation of cell death, in Dopaminergic Neurons, Cell Line (PMID 27510327)
- Ascorbic Acid inhibits the reaction [3,3'-dipropylthiacarbocyanine results in increased positive regulation of cell death], in Dopaminergic Neurons, Cell Line (PMID 27510327)
- Dopamine deficiency inhibits the reaction [3,3'-dipropylthiacarbocyanine results in increased positive regulation of cell death], in Dopaminergic Neurons, Cell Line (PMID 27510327)
- 3,3'-dipropylthiacarbocyanine results in decreased positive regulation of mitochondrial membrane potential, in Dopaminergic Neurons, Cell Line (PMID 27510327)
- 3,3'-dipropylthiacarbocyanine results in increased positive regulation of reactive oxygen species biosynthetic process, in Dopaminergic Neurons, Cell Line (PMID 27510327)
- Ascorbic Acid inhibits the reaction [3,3'-dipropylthiacarbocyanine results in increased positive regulation of reactive oxygen species biosynthetic process], in Dopaminergic Neurons, Cell Line (PMID 27510327)
- Dopamine deficiency inhibits the reaction [3,3'-dipropylthiacarbocyanine results in increased positive regulation of reactive oxygen species biosynthetic process], in Dopaminergic Neurons, Cell Line (PMID 27510327)
